Pathway figure: Therapeutic potential of targeting the PI3K pathway in pediatric brain tumors
Paper: The therapeutic potential of targeting the PI3K pathway in pediatric brain tumors. Hazel A. Rogers, et al. Oncotarget. 2017 Jan 10;8(2):2083-2095. PMC5356782, F2
Text mining of the figure suggests these Homo sapiens genes: PTEN, MTOR, MDM2, BAD, CCND1
Text mining of the figure suggests these Mus musculus genes: Pten, Mtor, Mdm2, Bad, Ccnd1

Caption: Examples of inhibitors in clinical development which target various nodes of the PI3K signalling pathway, including class I PI3K (pan or isoform), AKT and mTOR. Specific targets are given in brackets.
